EC 4.1.3.38: aminodeoxychorismate lyase (BRENDA)
Reaction: 4-amino-4-deoxychorismate = 4-Aminobenzoate + pyruvate
Class: Lyases > Carbon-carbon lyases > Oxo-acid-lyases
Synonyms: 4-amino-4-deoxychorismate lyase, Abz2, ADC lyase, ADCL, enzyme X, PabC, PabC-1, PabC-2, TTHA0621 protein
BRENDA pathways: tetrahydrofolate metabolism
KEGG pathways: Folate biosynthesis
MetaCyc pathways: 4-aminobenzoate biosynthesis I; 4-aminobenzoate biosynthesis II

Protein in Escherichia coli: SG-5 cells [Ye 1990]; pabC (P28305) [Green 1992]; BN117 cells [Green 1991]; studied in [Viswanathan 1995, Nakai 2000, Jhee 2000, Nichols 1992, Culbertson 2015]
Natural substrates and products in Escherichia coli: 4-amino-4-deoxychorismate -> 4-aminobenzoate + pyruvate [Ye 1990, Green 1991, Culbertson 2015]; D-alanine + pyridoxal 5'-phosphate <=> pyridoxamine 5'-phosphate + pyruvate (L-alanine and other D- and L-amino acids tested are inert as substrates of transamination) [Jhee 2000]
Substrates and products in Escherichia coli: 4-amino-4-deoxychorismate -> 4-aminobenzoate + pyruvate [Green 1992, Viswanathan 1995, Jhee 2000, Nichols 1992]; 4-amino-4-deoxychorismate -> 4-aminobenzoate + pyruvate (re-face specificity) [Nakai 2000]
Cofactors in Escherichia coli: pyridoxal 5'-phosphate [Green 1992, Viswanathan 1995, Jhee 2000, Nichols 1992]; pyridoxal 5'-phosphate (tightly bound) [Nakai 2000]
Subunits in Escherichia coli: dimer (2 * 25000, SDS-PAGE) [Ye 1990]; dimer (2 * 29700, most likely dimeric, SDS-PAGE) [Green 1992]; dimer (2 * 29715) [Nakai 2000]
Molecular weight in Escherichia coli: 25000 Da (2 * 25000, SDS-PAGE) [Ye 1990]; 50000 Da (gel filtration) [Ye 1990, Green 1992, Green 1991]; 29700 Da (2 * 29700, most likely dimeric, SDS-PAGE) [Green 1992]; 29715 Da (2 * 29715) [Nakai 2000]
Temperature optimum in Escherichia coli: 37 °C (assay at) [Ye 1990, Green 1991]; 30 °C (assay at) [Jhee 2000]
Crystal structure in Escherichia coli: small yellow prisms crystals in the unliganded form obtained using the sparse-matrix method along with the hanging-drop vapor-difussion method [Nakai 2000]
Cloning in Escherichia coli: expression in Escherichia coli MC1000 cells [Green 1992]; expression in Escherichia coli JM109 [Nakai 2000, Jhee 2000]
Purification in Escherichia coli: DEAE-Sephacel, phenyl-Sepharose column, Superose 6 gel filtration column, Mono Q, Superose 12 column, yield 400-800fold [Ye 1990]; reactive yellow 3-agarose column, Mono Q HR 5/5 FPLC column, Superose 12HR 10/30 FPLC column, Mono Q HR 5/20 FPLC column, Aquapore RP-300 C8 HPLC column: 4100fold to near homogeneity [Green 1991]; fractionation with ammonium sulfate, DEAE-Toyopearl column, butyl-Toyopearl column and Mono Q column [Nakai 2000]; fractionation with ammonium sulfate pH 7.5, DEAE-Sephacel column, butyl-Sepharose 4B column, Gigapite column [Jhee 2000]
Names used in Escherichia coli: ADCS [Culbertson 2015]; aminodeoxychorismate synthase [Culbertson 2015]

Protein in Saccharomyces cerevisiae: ABZ2 (Q03266) [Dai 2013]
Reaction and mechanism in Saccharomyces cerevisiae: 4-amino-4-deoxychorismate = 4-aminobenzoate + pyruvate (catalytic mechanism, overview) [Dai 2013]
Natural substrates and products in Saccharomyces cerevisiae: 4-amino-4-deoxychorismate -> 4-aminobenzoate + pyruvate [Dai 2013]
Substrates and products in Saccharomyces cerevisiae: 4-amino-4-deoxychorismate -> 4-aminobenzoate + pyruvate (simulation and validation of the substrate-binding model, overview) [Dai 2013]
Cofactors in Saccharomyces cerevisiae: pyridoxal 5'-phosphate (dependent on, one molecule of cofactor is deeply buried in the cleft between domains I and II, pyridoxal 5'-phosphate adopts the re-face specificity facing the protein side and is covalently linked to the catalytic residue Lys251 by forming an internal aldimine bond, Schiff base linkage) [Dai 2013]
Function in Saccharomyces cerevisiae: evolution (4-amino-4-deoxychorismate lyases can be divided into two classes of dimeric and monomeric enzyme, respectively) [Dai 2013]; the catalytic residue Lys251 covalently binds the cofactor pyridoxal 5'-phosphate [Dai 2013]
Variants in Saccharomyces cerevisiae: K180A (site-directed mutagenesis, the mutant shows reduced activity compared to the wild-type enzyme) [Dai 2013]; N360A (site-directed mutagenesis, inactive mutant) [Dai 2013]; N360D (site-directed mutagenesis, inactive mutant) [Dai 2013]; T30A (site-directed mutagenesis, the mutant shows reduced activity compared to the wild-type enzyme) [Dai 2013]
Subunits in Saccharomyces cerevisiae: monomer [Dai 2013]
Crystal structure in Saccharomyces cerevisiae: purified recombinant selenomethionine-labeled enzyme and of purified recombinant wild-type enzyme in complex with cofactor pyridoxal 5'-phosphate, hanging drop vapor diffusion method, mixing of 0.001 ml of 10 mg/ml protein in 100 mM NaCl, 20 mM Tris-Cl, pH 8.0, with an equal volume of reservoir solution containing 20% w/v PEG monomethyl ether 5000, 0.1 M Bis-Tris, pH 6.2, 1-2 days to 1 week, 16°C, X-ray diffraction structure determination and analysis at 1.90-2.20 A resolution [Dai 2013]
Cloning in Saccharomyces cerevisiae: recombinant expression of His-tagged wild-type and selenomethionine-labeled enzymes in Escherichia coli strain BL21(DE3) and B834(DE3), respectively [Dai 2013]
Purification in Saccharomyces cerevisiae: recombinant His-tagged wild-type and selenomethionine-labeled enzymes from Escherichia coli strain BL21(DE3) and B834(DE3), respectively, by nickel affinity chromatography [Dai 2013]
Names used in Saccharomyces cerevisiae: 4-amino-4-deoxychorismate lyase [Dai 2013]; Abz2 [Dai 2013]

Protein in Pseudomonas aeruginosa: pabC (Q9HZN6) (gene pabC) [ORourke 2011]
Natural substrates and products in Pseudomonas aeruginosa: 4-amino-4-deoxychorismate -> 4-aminobenzoate + pyruvate [ORourke 2011]
Substrates and products in Pseudomonas aeruginosa: 4-amino-4-deoxychorismate -> 4-aminobenzoate + pyruvate (molecular modeling of the catalytic intermediate, overview) [ORourke 2011]
Cofactors in Pseudomonas aeruginosa: pyridoxal 5'-phosphate (dependent on, the PLP methyl group makes van der Waals interactions with Gln147 and is positioned 3.2 A distant from the carbonyl oxygen of Val175, Ser237 interacts with the pyridoxal 5'-phosphate phosphate) [ORourke 2011]
Function in Pseudomonas aeruginosa: evolution (structure comparisons with related enzymes, overview. PabC enzymes can be classified into two groups depending upon whether an active site and structurally conserved tyrosine is provided from the polypeptide that mainly forms an active site or from the partner subunit in the dimeric assembly) [ORourke 2011]; structure-activity relationship of PabC, ligand binding modeling and reaction mechanism, overview. No structure of PabC in complex with ligands is achieved, but a computational model of the catalytic intermediate docked into the enzyme active site is generated. A conserved tyrosine helps to create a hydrophobic wall on one side of the active site that provides important interactions to bind the catalytic intermediate, but it does not appear to participate in interactions with the C atom that undergoes an sp2 to sp3 conversion as pyruvate is produced. An active site threonine hydroxyl contributes a proton used in the reduction of the substrate methylene to pyruvate methyl in the final stage of the mechanism [ORourke 2011]; physiological function (the enzyme is active in folate biosynthesis and essential for the cell growth of the pathogen) [ORourke 2011]
Subunits in Pseudomonas aeruginosa: dimer (sequence comparisons, structure modeling of the catalytic intermediate and ligand-bound enzyme, overview) [ORourke 2011]
Crystal structure in Pseudomonas aeruginosa: purified recombinant detagged enzyme, hanging drop vapour diffusion method, mixing of 0.001 ml of 33 mg/mL prrotein in 100 mM HEPES, pH 7.5, 500 mM NaCl, 0.1 mM pyridoxal 5'-phosphate, and 10 mM 4-aminobenzoate, with 0001 ml of reservoir solution containing 10% w/v PEG 400, 1.8 M ammonium sulfate and 100 mM MES, pH 6.5, 20°C, 1 week, X-ray diffraction structure dtermination and analysis at 1.75 A resolution [ORourke 2011]
Cloning in Pseudomonas aeruginosa: gene pabC, expression of His6-tagged enzyme with TEV protease cleavage site in Escherichia coli strain BL21(DE3) GOLD [ORourke 2011]
Purification in Pseudomonas aeruginosa: recombinant His6-tagged enzyme from Escherichia coli strain BL21(DE3) GOLD by nickel affinity chromatography, cleavage of the tag by TEV protease, and gel filtration [ORourke 2011]
Application in Pseudomonas aeruginosa: drug development (the absence of the enzyme in humans and its essentiality in various microbes suggests that inhibition of PabC offers the possibility of therapeutics targeting a range of microbial infections, potential of this protein for early stage drug discovery) [ORourke 2011]
Names used in Pseudomonas aeruginosa: 4-amino-4-deoxychorismate lyase [ORourke 2011]; PabC [ORourke 2011]

Protein in Streptomyces sp.: B8Y8J0 (B8Y8J0: PabC-2) [Zhang 2009]
Substrates and products in Streptomyces sp.: 4-amino-4-deoxychorismate -> 4-aminobenzoate + pyruvate [Zhang 2009]
Cofactors in Streptomyces sp.: pyridoxal 5'-phosphate [Zhang 2009]
Variants in Streptomyces sp.: a mutant with pabC-1 inactivated still retains about 20% of the wild type level of antibiotic FR-008 production, pabC-1/pabC-2 double mutation severely reduces antibiotic FR-008 production and renders the mutant p-aminobenzoic acid-auxotrophic [Zhang 2009]; pabC-1/pabC-2 double mutation severely reduces antibiotic FR-008 production and renders the mutant p-aminobenzoic acid-auxotrophic [Zhang 2009]
Cloning in Streptomyces sp.: expressed in Escherichia coli BL21(DE3) cells [Zhang 2009]
Purification in Streptomyces sp.: nickel affinity column chromatography [Zhang 2009]
Names used in Streptomyces sp.: 4-amino-4-deoxychorismate lyase [Zhang 2009]; ADC lyase [Zhang 2009]; PabC-1 [Zhang 2009]; PabC-2 [Zhang 2009]

Protein in Plasmodium falciparum: PF3D7_1458400 (Q8IKP7) (plasmodial gene PF14_0557 encodes a functional ADCL; gene PF14_0557) [Magnani 2013]
Natural substrates and products in Plasmodium falciparum: 4-amino-4-deoxychorismate -> 4-aminobenzoate + pyruvate [Magnani 2013]
Substrates and products in Plasmodium falciparum: 4-amino-4-deoxychorismate -> 4-aminobenzoate + pyruvate (the enzyme catalyzes the beta-elimination of pyruvate and the aromatization of the ADC ring to yield 4-aminobenzoate. Substrate synthesis from chorismate and ammonia by chorismate aminase in a coupled assay, the substrate is unstable) [Magnani 2013]; The enzyme shows some transaminase activity towards different D-amino acids (D-Asp, D-Ala and D-Glu, in particular) using 2-oxoacids such as oxaloacetate or pyruvate as amino group acceptors. This activity corresponds to EC 2.6.1.21. [Magnani 2013]
Cofactors in Plasmodium falciparum: pyridoxal 5'-phosphate (dependent on) [Magnani 2013]
Inhibitors (-) in Plasmodium falciparum: D-glutamate (D-Glu (in the absence of 2-oxoacids) inhibits the aminodeoxychorismate lyase activity of the enzyme) [Magnani 2013]
pH optimum in Plasmodium falciparum: 8.5 (assay at) [Magnani 2013]
Temperature optimum in Plasmodium falciparum: 30 °C (assay at) [Magnani 2013]
Cloning in Plasmodium falciparum: gene PF14_0557, functional overexpression as His6-tagged protein in Escherichia coli cells [Magnani 2013]
Purification in Plasmodium falciparum: recombinant His6-tagged enzyme from Escherichia coli by metal affinity chromatography [Magnani 2013]
Names used in Plasmodium falciparum: ADCL [Magnani 2013]

Protein in Thermus thermophilus: TTHA0621 (Q5SKM2) (putative 4-amino-4-deoxychorismate lyase) [Padmanabhan 2009]
Substrates and products in Thermus thermophilus: 4-amino-4-deoxychorismate -> 4-aminobenzoate + pyruvate [Padmanabhan 2009]
Cofactors in Thermus thermophilus: pyridoxal 5'-phosphate (dependent on) [Padmanabhan 2009]
Crystal structure in Thermus thermophilus: sitting drop vapor diffusion method, using 0.1 M HEPES buffer pH 8.0 containing 1.3 M Li2SO4 and 2% (v/v) PEG 200 [Padmanabhan 2009]
Cloning in Thermus thermophilus: expressed in Escherichia coli B834 (DE3) cells [Padmanabhan 2009]
Purification in Thermus thermophilus: Resource ISO column chromatography, ammonium sulfate precipitation, Resource Q column chromatography, and Superdex 75 gel filtration [Padmanabhan 2009]
Names used in Thermus thermophilus: 4-amino-4-deoxychorismate lyase [Padmanabhan 2009]; ADC lyase [Padmanabhan 2009]; TTHA0621 protein [Padmanabhan 2009]

Protein in Haemophilus influenzae: studied in [Shahbaaz 2015]
Natural substrates and products in Haemophilus influenzae: 4-amino-4-deoxychorismate -> 4-aminobenzoate + pyruvate [Shahbaaz 2015]
Cofactors in Haemophilus influenzae: pyridoxal 5'-phosphate [Shahbaaz 2015]
Function in Haemophilus influenzae: metabolism (key enzyme in the biosynthesis of 4-aminobenzoate) [Shahbaaz 2015]
Names used in Haemophilus influenzae: ADCL [Shahbaaz 2015]; aminodeoxychorismate lyase [Shahbaaz 2015]; PabC [Shahbaaz 2015]

Protein in Arabidopsis thaliana: studied in [Basset 2004]
Natural substrates and products in Arabidopsis thaliana: 4-amino-4-deoxychorismate -> 4-aminobenzoate + pyruvate (last step of the 4-aminobenzoate branch) [Basset 2004]
Inhibitors (-) in Arabidopsis thaliana: no feedback inhibition by physiological concentrations of 4-aminobenzoate, its glucose ester, or folates [Basset 2004]
Localisation in Arabidopsis thaliana: plastid [Basset 2004]
Cloning in Arabidopsis thaliana: cDNAs are shown to encode functional enzymes by complementation of an Escherichia coli pabC mutant, and by demonstrating that the partially purified recombinant proteins convert 4-amino-4-deoxychorismate to 4-aminobenzoate. The full-length Arabidopsis ADC lyase polypeptide is translocated into isolated pea chloroplasts and, when fused to green fluorescent protein, directed the passenger protein to Arabidopsis chloroplasts in transient expression experiments [Basset 2004]
Names used in Arabidopsis thaliana: ADC lyase [Basset 2004]

Protein in Solanum lycopersicum: Mill. cv. Micro-Tom [Basset 2004]
Natural substrates and products in Solanum lycopersicum: 4-amino-4-deoxychorismate -> 4-aminobenzoate + pyruvate (last step of the 4-aminobenzoate branch) [Basset 2004]
Localisation in Solanum lycopersicum: plastid [Basset 2004]
Cloning in Solanum lycopersicum: cDNAs are shown to encode functional enzymes by complementation of an Escherichia coli pabC mutant, and by demonstrating that the partially purified recombinant proteins convert 4-amino-4-deoxychorismate to 4-aminobenzoate [Basset 2004]
Names used in Solanum lycopersicum: ADC lyase [Basset 2004]

Protein in Thermus thermophilus HB8 / ATCC 27634 / DSM 579: TTHA0621 (Q5SKM2) (putative 4-amino-4-deoxychorismate lyase) [Padmanabhan 2009]
Substrates and products in Thermus thermophilus HB8 / ATCC 27634 / DSM 579: 4-amino-4-deoxychorismate -> 4-aminobenzoate + pyruvate [Padmanabhan 2009]

Protein in Streptomyces sp. FR-008: B8Y8J0 (B8Y8J0: PabC-2) [Zhang 2009]
Substrates and products in Streptomyces sp. FR-008: 4-amino-4-deoxychorismate -> 4-aminobenzoate + pyruvate [Zhang 2009]

Protein in Haemophilus influenzae RD KW20: studied in [Shahbaaz 2015]
Natural substrates and products in Haemophilus influenzae RD KW20: 4-amino-4-deoxychorismate -> 4-aminobenzoate + pyruvate [Shahbaaz 2015]

References:
[Ye 1990] Ye, Q.Z.; Liu, J.; Walsh, C.T. p-Aminobenzoate synthesis in Escherichia coli: purification and characterization of PabB as aminodeoxychorismate synthase and enzyme X as aminodeoxychorismate lyase (1990), Proc. Natl. Acad. Sci. USA, 87, 9391-9395.
[Green 1992] Green, J.M.; Merkel, W.K.; Nichols, B.P. Characterization and sequence of Escherichia coli pabC, the gene encoding aminodeoxychorismate lyase, a pyridoxal phosphate-containing enzyme (1992), J. Bacteriol., 174, 5317-5323.
[Green 1991] Green, J.M.; Nichols, B.P. p-Aminobenzoate biosynthesis in Escherichia coli. Purification of aminodeoxychorismate lyase and cloning of pabC (1991), J. Biol. Chem., 266, 12971-12975.
[Viswanathan 1995] Viswanathan, V.K.; Green, J.M.; Nicholas, B.P. Kinetic characterization of 4-amino 4-deoxychorismate synthase from Escherichia coli (1995), J. Bacteriol., 177, 5918-5923.
[Nakai 2000] Nakai, T.; Mizutani, H.; Miyahara, I.; Hirotsu, K.; Takeda, S.; Jhee, K.H.; Yoshimura, T.; Esaki, N. Three-dimensional structure of 4-amino-4-deoxychorismate lyase from Escherichia coli (2000), J. Biochem., 128, 29-38.
[Jhee 2000] Jhee, K.H.; Yoshimura, T.; Miles, E.W.; Takeda, S.; Miyahara, I.; Hirotsu, K.; Soda, K.; Kawata, Y.; Esaki, N. Stereochemistry of the transamination reaction catalyzed by aminodeoxychorismate lyase from Escherichia coli: close relationship between fold type and stereochemistry (2000), J. Biochem., 128, 679-686.
[Nichols 1992] Nichols, B.P.; Green, J.M. Cloning and sequencing of Escherichia coli ubiC and purification of chorismate lyase (1992), J. Bacteriol., 174, 5309-5316.
[Basset 2004] Basset, G.J.; Ravanel, S.; Quinlivan, E.P.; White, R.; Giovannoni, J.J.; Rebeille, F.; Nichols, B.P.; Shinozaki, K.; Seki, M.; Gregory, J.F., 3rd; Hanson, A.D. Folate synthesis in plants: the last step of the p-aminobenzoate branch is catalyzed by a plastidial aminodeoxychorismate lyase (2004), Plant J., 40, 453-461.
[Padmanabhan 2009] Padmanabhan, B.; Bessho, Y.; Ebihara, A.; Antonyuk, S.V.; Ellis, M.J.; Strange, R.W.; Kuramitsu, S.; Watanabe, N.; Hasnain, S.S.; Yokoyama, S. Structure of putative 4-amino-4-deoxychorismate lyase from Thermus thermophilus HB8 (2009), Acta Crystallogr. Sect. F, 65, 1234-1239.
[Zhang 2009] Zhang, Y.; Bai, L.; Deng, Z. Functional characterization of the first two actinomycete 4-amino-4-deoxychorismate lyase genes (2009), Microbiology, 155, 2450-2459.
[Magnani 2013] Magnani, G.; Lomazzi, M.; Peracchi, A. Completing the folate biosynthesis pathway in Plasmodium falciparum: p-aminobenzoate is produced by a highly divergent promiscuous aminodeoxychorismate lyase (2013), Biochem. J., 455, 149-155.
[Dai 2013] Dai, Y.N.; Chi, C.B.; Zhou, K.; Cheng, W.; Jiang, Y.L.; Ren, Y.M.; Ruan, K.; Chen, Y.; Zhou, C.Z. Structure and catalytic mechanism of yeast 4-amino-4-deoxychorismate lyase (2013), J. Biol. Chem., 288, 22985-22992.
[ORourke 2011] ORourke, P.E.; Eadsforth, T.C.; Fyfe, P.K.; Shepherd, S.M.; Hunter, W.N. Pseudomonas aeruginosa 4-amino-4-deoxychorismate lyase: spatial conservation of an active site tyrosine and classification of two types of enzyme (2011), PLoS ONE, 6, e24158.
[Shahbaaz 2015] Shahbaaz, M.; Ahmad, F.; Imtaiyaz Hassan, M. Structure-based functional annotation of putative conserved proteins having lyase activity from Haemophilus influenzae (2015), 3 Biotech, 5, 317-336 .
[Culbertson 2015] Culbertson, J.; Chung, D.; Ziebart, K.; Espiritu, E.; Toney, M. Conversion of aminodeoxychorismate synthase into anthranilate synthase with Janus mutations Mechanism of pyruvate elimination catalyzed by chorismate enzymes (2015), Biochemistry, 54, 2372-2384 .